The Plantaricin EF (Plantaricin EF) Family (TC 1.C.29)

Transporter Classification Database family. Class 1: Channels/Pores; subclass 1.C: Pore-Forming Toxins (Proteins and Peptides). Superfamily: EF Bacterial Bacteriocin (BB) Superfamily.

Many organisms synthesize proteins (or peptides) which are degraded to relatively small hydrophobic or amphipathic, bioactive peptides. These peptides exhibit antibiotic, fungicidal, virucidal, hemolytic and/or tumoricidal activities by interacting with membranes and forming transmembrane channels that allow the free flow of electrolytes, metabolites and water across the phospholipid bilayers. Most of these peptides appear to function in biological warfare. There are many designations given to these bioactive peptides. They include the magainins, cecropins, melittins, defensins, bacteriocidins, etc. The proteins in each family within this functional superfamily are homologous, but they exhibit little or no significant sequence similarity with members of the other families. Thus, each family may have evolved independently. However, certain common structural features observed between members of distinct families suggest that at least some of these families share a common ancestry.

The generalized transport reaction catalyzed by channel-forming amphipathic peptides is:

small solutes, electrolytes and water (in) small solutes, electrolytes and water (out).

Bacteriocins are bacterially produced peptide antibiotics with the ability to kill a limited range of bacteria, usually but not always those that are closely related to the producer bacterium. Many of them exhibit structural features typical of members of the eukaryotic channel-forming amphipathic peptides. That is, they are usually synthesized as small precursor proteins or peptides which are processed with proteolytic elimination of their N-terminal leader sequences, and the resultant mature peptides form one, two or more putative amphipathic transmembrane α-helical spanners (TMSs). For those with two TMSs, a characteristic hinge region that separates the two putative transmembrane segments is usually observed. A similar structural arrangement occurs in the two-TMS Cecropin A proteins (TC #1.C.17).

Many bacteriocins are encoded in operons that also encode an immunity protein and an ABC transport system (TC #3.A.1) with a protease domain at the N-terminus. The ABC systems export the bacteriocins while the protease domains cleave the N-terminal leader sequence. A few bacteriocins are exported by the type II general secretory pathway rather than by ABC-type export systems. In some cases, expression of the bacteriocin-encoding operon is induced by a bacteriocin-like peptide which acts in conjunction with a two component sensor kinase-response regulator to effect induction.

Peptide bacteriocins produced by lactic acid bacteria are categorized into two different classes according to their biochemical and genetic properties (Drider et al., 2006; Nes et al., 2007). Class I peptides are the lantibiotics, which are small, posttranslationally modified peptides that contain unusual amino acids such as lanthionine (1.C.20). Class II includes unmodified bacteriocins which are subdivided into three subclasses, namely, class IIa (pediocin-like bacteriocins), class IIb (two-peptide bacteriocins), and IIc (other [i.e., non-pediocin-like], one-peptide bacteriocins).

IIb, Poration complexes requiring two peptides for activity.

Many bacteriocins have been identified in addition to those tabulated in the TC system, but those listed are among the best characterized, with respect to evidence for channel formation in target bacterial membranes. Class III and IV bacteriocins (Klaenhammer, 1993) are large heat-labile proteins that function by mechanisms unrelated to those of the bacteriocins listed here.